Organism: Paracoccus denitrificans (strain Pd 1222)

Member: Phospho-N-acetylmuramoyl-pentapeptide-transferase, gene mraY (Pden_0588), UniProt A1AZK6, EC 2.7.8.13
  UDP-N-acetyl-alpha-D-muramoyl-L-alanyl-gamma-D-glutamyl-meso-2,6-diaminopimeloyl-D-alanyl-D-alanine + di-trans,octa-cis-undecaprenyl phosphate = di-trans,octa-cis-undecaprenyl diphospho-N-acetyl-alpha-D-muramoyl-L-alanyl-D-glutamyl-meso-2,6-diaminopimeloyl-D-alanyl-D-alanine + UMP [RHEA:28386]
  Cofactors: Mg(2+)
  Location: Cell inner membrane; Multi-pass membrane protein
  Function: Catalyzes the initial step of the lipid cycle reactions in the biosynthesis of the cell wall peptidoglycan: transfers peptidoglycan precursor phospho-MurNAc-pentapeptide from UDP-MurNAc-pentapeptide onto the lipid carrier undecaprenyl phosphate, yielding undecaprenyl-pyrophosphoryl-MurNAc-pentapeptide, known as lipid I.
  Evidence for the pathway: by sequence model
Member: UDP-N-acetylglucosamine 1-carboxyvinyltransferase, gene murA (Pden_1961), UniProt A1B3F9, EC 2.5.1.7
  phosphoenolpyruvate + UDP-N-acetyl-alpha-D-glucosamine = UDP-N-acetyl-3-O-(1-carboxyvinyl)-alpha-D-glucosamine + phosphate [RHEA:18681]
  Location: Cytoplasm
  Function: Cell wall formation. Adds enolpyruvyl to UDP-N-acetylglucosamine.
  Evidence for the pathway: by sequence model
Member: UDP-N-acetylenolpyruvoylglucosamine reductase, gene murB (Pden_4491), UniProt A1BAL1, EC 1.3.1.98
  UDP-N-acetyl-alpha-D-muramate + NADP(+) = UDP-N-acetyl-3-O-(1-carboxyvinyl)-alpha-D-glucosamine + NADPH + H(+) [RHEA:12248]
  Cofactors: FAD
  Location: Cytoplasm
  Evidence for the pathway: by sequence model
Member: UDP-N-acetylmuramate--L-alanine ligase, gene murC (Pden_4494), UniProt A1BAL4, EC 6.3.2.8
  UDP-N-acetyl-alpha-D-muramate + L-alanine + ATP = UDP-N-acetyl-alpha-D-muramoyl-L-alanine + ADP + phosphate + H(+) [RHEA:23372]
  Location: Cytoplasm
  Evidence for the pathway: by sequence model
Member: UDP-N-acetylmuramoylalanine--D-glutamate ligase, gene murD (Pden_0589), UniProt A1AZK7, EC 6.3.2.9
  UDP-N-acetyl-alpha-D-muramoyl-L-alanine + D-glutamate + ATP = UDP-N-acetyl-alpha-D-muramoyl-L-alanyl-D-glutamate + ADP + phosphate + H(+) [RHEA:16429]
  Location: Cytoplasm
  Function: Cell wall formation. Catalyzes the addition of glutamate to the nucleotide precursor UDP-N-acetylmuramoyl-L-alanine (UMA).
  Evidence for the pathway: by sequence model
Member: UDP-N-acetylglucosamine--N-acetylmuramyl-(pentapeptide) pyrophosphoryl-undecaprenol N-acetylglucosamine transferase, gene murG (Pden_4495), UniProt A1BAL5, EC 2.4.1.227
  di-trans,octa-cis-undecaprenyl diphospho-N-acetyl-alpha-D-muramoyl-L-alanyl-D-glutamyl-meso-2,6-diaminopimeloyl-D-alanyl-D-alanine + UDP-N-acetyl-alpha-D-glucosamine = di-trans,octa-cis-undecaprenyl diphospho-[N-acetyl-alpha-D-glucosaminyl-(1->4)]-N-acetyl-alpha-D-muramoyl-L-alanyl-D-glutamyl-meso-2,6-diaminopimeloyl-D-alanyl-D-alanine + UDP + H(+) [RHEA:31227]
  Location: Cell inner membrane; Peripheral membrane protein; Cytoplasmic side
  Evidence for the pathway: by sequence model
Member: Glutamate racemase, gene murI (Pden_3973), UniProt A1B945, EC 5.1.1.3
  L-glutamate = D-glutamate [RHEA:12813]
  Function: Provides the (R)-glutamate required for cell wall biosynthesis.
  Evidence for the pathway: by sequence model

Pathway: peptidoglycan biosynthesis (cell wall biogenesis) in Paracoccus denitrificans (strain Pd 1222).
